Biosynthesis of ohmyungsamycin A, ohmyungsamycin B in Streptomyces sp.

Organism: Streptomyces sp. (NCBI taxon 1931)
Biosynthetic class: NRPS, Type I
Locus: MN480430.1, positions 1-56950. Evidence linking the locus to the compound: Knock-out studies
Annotation: completeness unknown, quality questionable.

Compounds
- ohmyungsamycin A: C75H119N13O16, 1457.8898 Da; class Depsipeptide; moieties Phe, Leu, MeO-Trp, Thr, Val; SMILES C[C@@H]1[C@@H](C(=O)N([C@H](C(=O)N[C@H](C(=O)N([C@H](C(=O)N[C@H](C(=O)N([C@H](C(=O)N([C@H](C(=O)N[C@H](C(=O)N[C@H](C(=O)N[C@H](C(=O)O1)C(C)C)[C@@H](C2=CC=CC=C2)O)C(C)C)CC3=CNC4=C3C(=CC=C4)OC)C)C(C)C)C)C(C)C)CC(C)C)C)C(C)C)[C@@H](C)O)C)NC(=O)[C@H](C(C)C)NC(=O)[C@H](C(C)C)NC; bioactivity: antibacterial, antiproliferative, antibacterial at 1.07 micromolar, inhibitor at 0.359 micromolar; structure evidence: NMR [doi:10.3390/biom9110672]; database ids npatlas:NPA011095
- ohmyungsamycin B: C76H121N13O16, 1471.9054 Da; class Depsipeptide; moieties Phe, Leu, MeO-Trp, Thr, Val, Ile; SMILES C[C@@H]1[C@@H](C(=O)N([C@H](C(=O)N[C@H](C(=O)N([C@H](C(=O)N[C@H](C(=O)N([C@H](C(=O)N([C@H](C(=O)N[C@H](C(=O)N[C@H](C(=O)N[C@H](C(=O)O1)C(C)C)[C@@H](C2=CC=CC=C2)O)C(C)C)CC3=CNC4=C3C(=CC=C4)OC)C)C(C)C)C)C(C)C)CC(C)C)C)C(C)C)[C@@H](C)O)C)NC(=O)[C@H](C(C)C)NC(=O)[C@H](C(C)C)N(C)C; bioactivity: inhibitor at 12.4 micromolar, antibacterial at 8.5 micromolar; structure evidence: NMR [doi:10.3390/biom9110672]; database ids npatlas:NPA002531

Assembly line
Modules named Unk have no recorded position, so they may be out of order or listed twice.
Module Unk01 on ohmA (NRPS type1): adenylation selecting valine [Structure-based inference [PMID 31671649]]
Module Unk02 on ohmA (NRPS type1): adenylation selecting valine, isoleucine [Structure-based inference; Sequence-based prediction]
Module Unk03 on ohmA (NRPS type1): adenylation selecting threonine [Structure-based inference [PMID 31671649]]
Module Unk04 on ohmA (NRPS type1): adenylation selecting threonine [Structure-based inference [PMID 31671649]]
Module Unk05 on ohmA (NRPS type1): adenylation selecting valine [Structure-based inference [PMID 31671649]]
Module Unk06 on ohmA (NRPS type1): adenylation selecting leucine [Structure-based inference [PMID 31671649]]
Module Unk07 on ohmA (NRPS type1): adenylation selecting valine [Structure-based inference [PMID 31671649]]
Module Unk08 on ohmA (NRPS type1): adenylation selecting valine [Structure-based inference [PMID 31671649]]
Module Unk09 on ohmA (NRPS type1): adenylation selecting 4-methoxytryptophan [Structure-based inference [PMID 31671649]]
Module Unk10 on ohmA (NRPS type1): adenylation selecting valine [Structure-based inference [PMID 31671649]]
Module Unk11 on ohmA (NRPS type1): adenylation selecting phenylalanine [Structure-based inference; Sequence-based prediction; Homology]
Module Unk12 on ohmA (NRPS type1): adenylation selecting valine [Structure-based inference [PMID 31671649]]

Enzyme order: ohmK -> ohmJ => 4-methoxy-tryptophan (NC(C(O)=O)CC1=CNC2=C1C(OC)=CC=C2) (makes a precursor) [doi:10.3390/biom9110672]
Enzyme order: ohmL+ohmA => NRPS tethered beta-hydroxy-phenylalanine [doi:10.3390/biom9110672]

Genes, in cluster order
- QGA70146.1: hypothetical protein
- QGA70147.1: transposase. predicted role: other
- ohmA (QGA70148.1): nonribosomal peptide synthetase. predicted role: biosynthetic; domain order AMP-binding - nMT - PCP - Condensation_LCL - AMP-binding - PCP - Condensation_LCL - AMP-binding - PCP - Condensation_LCL - AMP-binding - nMT - PCP - Condensation_LCL - AMP-binding - PCP - Condensation_LCL - AMP-binding - nMT - PCP - Condensation_LCL - AMP-binding - PCP - Condensation_LCL - AMP-binding - nMT - PCP - Condensation_LCL - AMP-binding - nMT - PCP - Condensation_LCL - AMP-binding - PCP - Condensation_LCL - AMP-binding - PCP - Condensation_LCL - AMP-binding - PCP - Thioesterase
- ohmB (QGA70149.1): MbtH-like protein. predicted role: biosynthetic, additional
- ohmC (QGA70150.1): hypothetical protein
- ohmD (QGA70151.1): putative ATPase AAA
- ohmE (QGA70152.1): hypothetical protein
- ohmF (QGA70153.1): hypothetical protein
- ohmG (QGA70154.1): transposase. predicted role: other
- ohmH (QGA70155.1): ABC transporter ATP-binding protein. predicted role: transport
- ohmI (QGA70156.1): ABC-2 type transporter. predicted role: transport
- ohmJ (QGA70157.1): flavin-dependent O-methyltransferase. predicted role: biosynthetic, additional
- ohmK (QGA70158.1): heme-dependent tryptophan 4-hydroxylase
- ohmL (QGA70159.1): P450 L-phenylalanine beta-hydroxylase. predicted role: biosynthetic, additional; domains p450
- QGA70160.1: hypothetical protein
- QGA70161.1: acetyl xylan esterase. predicted role: biosynthetic, additional; domains PF00561, Peptidase_S9

References: PMID 31671649, doi:10.3390/biom9110672, doi:10.1021/jo401974g